# SMN1-SIP1-SNRP complex

Organism: Homo sapiens

## Subunits
Gem-associated protein 2 (GEMIN2, UniProt O14893). The SMN complex plays a catalyst role in the assembly of small nuclear ribonucleoproteins (snRNPs), the building blocks of the spliceosome. Thereby, plays an important role in the splicing of cellular pre-mRNAs. Most spliceosomal snRNPs contain a common set of Sm proteins SNRPB, SNRPD1, SNRPD2, SNRPD3, SNRPE, SNRPF and SNRPG that assemble in a heptameric protein ring on the Sm site of the small nuclear RNA to form the core snRNP. In the cytosol, the Sm proteins SNRPD1, SNRPD2, SNRPE, SNRPF and SNRPG are trapped in an inactive 6S pICln-Sm complex by the chaperone CLNS1A that controls the assembly of the core snRNP. Dissociation by the SMN complex of CLNS1A from the trapped Sm proteins and their transfer to an SMN-Sm complex triggers the assembly of core snRNPs and their transport to the nucleus.
Survival motor neuron protein (SMN1, UniProt Q16637). The SMN complex plays a catalyst role in the assembly of small nuclear ribonucleoproteins (snRNPs), the building blocks of the spliceosome. Thereby, plays an important role in the splicing of cellular pre-mRNAs. Most spliceosomal snRNPs contain a common set of Sm proteins SNRPB, SNRPD1, SNRPD2, SNRPD3, SNRPE, SNRPF and SNRPG that assemble in a heptameric protein ring on the Sm site of the small nuclear RNA to form the core snRNP. In the cytosol, the Sm proteins SNRPD1, SNRPD2, SNRPE, SNRPF and SNRPG are trapped in an inactive 6S pICln-Sm complex by the chaperone CLNS1A that controls the assembly of the core snRNP. Dissociation by the SMN complex of CLNS1A from the trapped Sm proteins and their transfer to an SMN-Sm complex triggers the assembly of core snRNPs and their transport to the nucleus. Ensures the correct splicing of U12 intron-containing genes that may be important for normal motor and proprioceptive neurons development. May also play a role in the metabolism of small nucleolar ribonucleoprotein (snoRNPs).
Small nuclear ribonucleoprotein-associated proteins B and B' (SNRPB, UniProt P14678). Core component of the spliceosomal U1, U2, U4 and U5 small nuclear ribonucleoproteins (snRNPs), the building blocks of the spliceosome. Thereby, plays an important role in the splicing of cellular pre-mRNAs. Most spliceosomal snRNPs contain a common set of Sm proteins SNRPB, SNRPD1, SNRPD2, SNRPD3, SNRPE, SNRPF and SNRPG that assemble in an heptameric protein ring on the Sm site of the small nuclear RNA to form the core snRNP. As part of the U7 snRNP it is involved in histone 3'-end processing.
Small nuclear ribonucleoprotein Sm D1 (SNRPD1, UniProt P62314). Core component of the spliceosomal U1, U2, U4 and U5 small nuclear ribonucleoproteins (snRNPs), the building blocks of the spliceosome. Thereby, plays an important role in the splicing of cellular pre-mRNAs. Most spliceosomal snRNPs contain a common set of Sm proteins SNRPB, SNRPD1, SNRPD2, SNRPD3, SNRPE, SNRPF and SNRPG that assemble in an heptameric protein ring on the Sm site of the small nuclear RNA to form the core snRNP. May act as a charged protein scaffold to promote snRNP assembly or strengthen snRNP-snRNP interactions through nonspecific electrostatic contacts with RNA.
Small nuclear ribonucleoprotein Sm D2 (SNRPD2, UniProt P62316). Core component of the spliceosomal U1, U2, U4 and U5 small nuclear ribonucleoproteins (snRNPs), the building blocks of the spliceosome. Thereby, plays an important role in the splicing of cellular pre-mRNAs. Most spliceosomal snRNPs contain a common set of Sm proteins SNRPB, SNRPD1, SNRPD2, SNRPD3, SNRPE, SNRPF and SNRPG that assemble in an heptameric protein ring on the Sm site of the small nuclear RNA to form the core snRNP.
Small nuclear ribonucleoprotein Sm D3 (SNRPD3, UniProt P62318). Core component of the spliceosomal U1, U2, U4 and U5 small nuclear ribonucleoproteins (snRNPs), the building blocks of the spliceosome. Thereby, plays an important role in the splicing of cellular pre-mRNAs. Most spliceosomal snRNPs contain a common set of Sm proteins SNRPB, SNRPD1, SNRPD2, SNRPD3, SNRPE, SNRPF and SNRPG that assemble in an heptameric protein ring on the Sm site of the small nuclear RNA to form the core snRNP. As part of the U7 snRNP it is involved in histone 3'-end processing.
Small nuclear ribonucleoprotein E (SNRPE, UniProt P62304). Core component of the spliceosomal U1, U2, U4 and U5 small nuclear ribonucleoproteins (snRNPs), the building blocks of the spliceosome. Thereby, plays an important role in the splicing of cellular pre-mRNAs. Most spliceosomal snRNPs contain a common set of Sm proteins SNRPB, SNRPD1, SNRPD2, SNRPD3, SNRPE, SNRPF and SNRPG that assemble in an heptameric protein ring on the Sm site of the small nuclear RNA to form the core snRNP. As part of the U7 snRNP it is involved in histone 3'-end processing. May indirectly play a role in hair development.